Kinase: Prkacb (protein kinase, cAMP dependent, catalytic, beta)
Species: Mus musculus
Database: PhosphoSitePlus kinase-substrate dataset
Notation: residue and position, then seven residues on each side, with modifiable residues in lower case

Substrates (2):
- Prkacb (protein kinase, cAMP dependent, catalytic, beta): T198 RVKGRtWtLCGtPEY in Pkinase (in vivo, human kinase)
- Tiam2 (T cell lymphoma invasion and metastasis 2): T749 DSTLRKRtLsLTQRG (in vivo)
